Multiple resistance and pH-related antiporter Mrp (SEED subsystem)

Functional roles, each with the reactions it catalyses.

Na(+) H(+) antiporter subunit A (TC 2.A.63.1.2)
  rxn05209: H+ [inside] + Na+ [outside] <=> H+ [outside] + Na+ [inside]
Na(+) H(+) antiporter subunit A (TC 2.A.63.1.3)
  rxn05209: H+ [inside] + Na+ [outside] <=> H+ [outside] + Na+ [inside]
Na(+) H(+) antiporter subunit B (TC 2.A.63.1.2)
  rxn05209: H+ [inside] + Na+ [outside] <=> H+ [outside] + Na+ [inside]
Na(+) H(+) antiporter subunit B (TC 2.A.63.1.3)
  rxn05209: H+ [inside] + Na+ [outside] <=> H+ [outside] + Na+ [inside]
Na(+) H(+) antiporter subunit C (TC 2.A.63.1.2)
  rxn05209: H+ [inside] + Na+ [outside] <=> H+ [outside] + Na+ [inside]
Na(+) H(+) antiporter subunit C (TC 2.A.63.1.3)
  rxn05209: H+ [inside] + Na+ [outside] <=> H+ [outside] + Na+ [inside]
Na(+) H(+) antiporter subunit D (TC 2.A.63.1.2)
  rxn05209: H+ [inside] + Na+ [outside] <=> H+ [outside] + Na+ [inside]
Na(+) H(+) antiporter subunit D (TC 2.A.63.1.3)
  rxn05209: H+ [inside] + Na+ [outside] <=> H+ [outside] + Na+ [inside]
Na(+) H(+) antiporter subunit E (TC 2.A.63.1.2)
  rxn05209: H+ [inside] + Na+ [outside] <=> H+ [outside] + Na+ [inside]
Na(+) H(+) antiporter subunit E (TC 2.A.63.1.3)
  rxn05209: H+ [inside] + Na+ [outside] <=> H+ [outside] + Na+ [inside]
Na(+) H(+) antiporter subunit F (TC 2.A.63.1.2)
  rxn05209: H+ [inside] + Na+ [outside] <=> H+ [outside] + Na+ [inside]
Na(+) H(+) antiporter subunit F (TC 2.A.63.1.3)
  rxn05209: H+ [inside] + Na+ [outside] <=> H+ [outside] + Na+ [inside]
Na(+) H(+) antiporter subunit G (TC 2.A.63.1.2)
  rxn05209: H+ [inside] + Na+ [outside] <=> H+ [outside] + Na+ [inside]
Na(+) H(+) antiporter subunit G (TC 2.A.63.1.3)
  rxn05209: H+ [inside] + Na+ [outside] <=> H+ [outside] + Na+ [inside]
Na+/H+ antiporter NhaA type
  rxn05209: H+ [inside] + Na+ [outside] <=> H+ [outside] + Na+ [inside]
Potassium uptake protein, integral membrane component, KtrA
  rxn05596: H+ [outside] + K+ [inside] <=> H+ [inside] + K+ [outside]
Potassium uptake protein, integral membrane component, KtrB
  rxn05596: H+ [outside] + K+ [inside] <=> H+ [inside] + K+ [outside]

Class: Experimental Subsystems